Automatic matches of the figure's words to Homo sapiens gene names (unchecked): SMAD4, SMAD2, SMAD3, TGFBR1, TGFBR2, ZEB1, CDH1, CDH2

Caption: Smad-dependent and Smad-independent TGFβ signaling in EndoMT. In the Smad-dependent signaling pathway, TGFβ binds to TGFβ receptor 1 or TGFβ receptor 2 on the cell membrane, promoting the phosphorylation of Smad2 and Smad3. Smad4 then forms a complex with phosphorylated Smad2 and Smad3, which is translocated into the nucleus, leading to the expression of EndoMT-related transcription factors and promoting the occurrence of EndoMT. In the Smad-independent signaling pathway, after TGFβ binds to its receptors, downstream signaling pathways such as PI3K, RAS, and MAPK are activated, resulting in the downregulation of endothelial-specific gene transcription and the upregulation of mesenchymal-specific gene expression, thereby promoting the occurrence of EndoMT
Paper: Advances in regulating endothelial-mesenchymal transformation through exosomes. Sun Sishuai, et al. Stem Cell Res Ther. 2024;15(NA). PMC11529026, F2
Pathway figure: Smad-dependent and Smad-independent TGFB signaling in EndoMT
